Methionine Metabolism in Escherichia coli BL21(DE3)
Subsystem of iB21_1397, a genome-scale metabolic model of Escherichia coli BL21(DE3). It holds 14 reactions and 13 genes.

reaction | equation | compartment | EC | gene rule | PMID
S-adenosylhomocysteine nucleosidase | S-Adenosyl-L-homocysteine + H2O -> Adenine + S-Ribosyl-L-homocysteine | cytosol | 3.2.2.9 | mtn [B21_00157] | -
S-ribosylhomocysteine cleavage enzyme | S-Ribosyl-L-homocysteine -> 4,5-dihydroxy-2,3-pentanedione + L-Homocysteine | cytosol | 4.4.1.21 | luxS [B21_02507] | -
4,5-dihydroxy-2,3-pentanedione cyclization (spontaneous) | 4,5-dihydroxy-2,3-pentanedione -> (2R,4S)-2-methyl-2,4-dihydroxydihydrofuran-3-one | cytosol | - | none (spontaneous) | -
(2R,4S)-2-methyl-2,3,3,4-tetrahydroxytetrahydrofuran synthesis (spontaneous) | H2O + (2R,4S)-2-methyl-2,4-dihydroxydihydrofuran-3-one -> (2R,4S)-2-methyl-2,3,3,4-tetrahydroxytetrahydrofuran | cytosol | - | none (spontaneous) | -
4,5-dihydroxy-2,3-pentanedione cyclization (spontaneous) | 4,5-dihydroxy-2,3-pentanedione -> H2O + 4-hydroxy-5-methyl-3(2H)-furanone | cytosol | - | none (spontaneous) | -
Methionine synthase | 5-Methyltetrahydrofolate + L-Homocysteine -> H+ + L-Methionine + 5,6,7,8-Tetrahydrofolate | cytosol | 2.1.1.13 | metH [B21_03851] or metE [B21_03657] | -
Methionine adenosyltransferase | ATP + H2O + L-Methionine -> S-Adenosyl-L-methionine + Phosphate + Diphosphate | cytosol | 2.5.1.6 | metK [B21_02735] | -
Methionine oxidation (spontaneous) | Hydrogen peroxide + L-Methionine -> H2O + L-Methionine Sulfoxide | cytosol | - | none (spontaneous) | -
L-methionine-S-oxide reductase | L-Methionine Sulfoxide + Reduced thioredoxin -> H2O + L-Methionine + Oxidized thioredoxin | cytosol | 1.8.4.14, 1.8.4.13 | (msrA [B21_04053] and trxC [B21_02440]) or (msrA [B21_04053] and trxA [B21_03608]) | -
Methionine oxidation 2 (spontaneous) | Hydrogen peroxide + L-Methionine -> H2O + L-methionine-R-sulfoxide | cytosol | - | none (spontaneous) | -
L-methionine-R-sulfoxide reductase | L-methionine-R-sulfoxide + Reduced thioredoxin -> H2O + L-Methionine + Oxidized thioredoxin | cytosol | 1.8.4.14 | (msrB [B21_01735] and trxC [B21_02440]) or (msrB [B21_01735] and trxA [B21_03608]) | -
Homoserine O-succinyltransferase | L-Homoserine + Succinyl-CoA -> CoA + O-Succinyl-L-homoserine | cytosol | 2.3.1.46 | metA [B21_03845] | -
O-succinylhomoserine lyase (L-cysteine) | L-Cysteine + O-Succinyl-L-homoserine -> L-Cystathionine + H+ + Succinate | cytosol | 2.5.1.48 | metB [B21_03774] | -
Cystathionine b-lyase | L-Cystathionine + H2O -> L-Homocysteine + Ammonium + Pyruvate | cytosol | 4.4.1.8 | malY [B21_01581] or metC [B21_02831] | -

Genes: malY, metC, mtn, metA, metK, metH, metE, msrA, trxC, trxA, msrB, metB, luxS